ShaF (shaF, PA1059); also called phaG

Organism: Pseudomonas aeruginosa PAO1
Location: Cytoplasmic Membrane
General function: monovalent inorganic cation transport, proton transport, sodium ion transmembrane transport
Specific function: monovalent cation:proton antiporter activity, sodium:proton antiporter activity

Gene Ontology
Function: monovalent cation:proton antiporter activity; sodium:proton antiporter activity
Process: monovalent inorganic cation transport; proton transport; sodium ion transmembrane transport